Curated chemical-gene interactions, Comparative Toxicogenomics Database
Organism: Micropterus salmoides

The compound results in increased expression of mRNA:
- ESR1, ESR2A, STAR, VLDLR (PMID 29878769)

Compound: Tretinoin (MeSH D014212)
